7-dehydroporiferasterol biosynthesis

Source: MetaCyc pathway diagram

Identifier: PWY-7155

Processes:
1. (3S)-2,3-epoxy-2,3-dihydrosqualene => cycloartenol
   catalysed by: cycloartenol synthase; AsCS1; CAS1
2. cycloartenol + SAM => 24-methylenecycloartanol + H+ + SAH
   catalysed by: SMT1; SMT2 (inhibited by 24-ethylidenelophenol [endoplasmic reticulum], sitosterol [endoplasmic reticulum], 24-methylenecycloartanol [endoplasmic reticulum], 25-azacycloartenol [endoplasmic reticulum])
3. 24-methylenecycloartanol => cycloeucalenol
4. cycloeucalenol => obtusifoliol
   catalysed by: CPI1
5. obtusifoliol => 4α,14α-dimethyl-porifersta-8,25(27)-dienol
6. 4α,14α-dimethyl-porifersta-8,25(27)-dienol => porifersta-8,25(27)-dienol
7. porifersta-8,25(27)-dienol => porifersta-7,25(27)-dienol
8. NADPH + H+ + porifersta-7,25(27)-dienol => NADP+ + poriferst-7-enol
9. poriferst-7-enol + 2 a ferrocytochrome b5 + O2 + 2 H+ => 2 a ferricytochrome b5 + 2 H2O + porifersta-5,7-dienol
   catalysed by: sterol C-5 desaturase
10. porifersta-5,7-dienol + NADP+ => NADPH + 7-dehydroporiferasterol + H+
